formamide amidohydrolase
KEGG reaction R00524

Equation
Formamide + H2O <=> Formate + Ammonia

Compounds
* H2O (C00001, H2O)
* Ammonia (C00014, NH3)
* Formate (C00058, CH2O2)
* Formamide (C00488, CH3NO)

Substrate-product pairs
* Formate / Formamide (RC02432)
* Ammonia / Formamide (RC02810)

Pathways
* Cyanoamino acid metabolism (map00460)
* Glyoxylate and dicarboxylate metabolism (map00630)
* Nitrogen metabolism (map00910)
* Metabolic pathways (map01100)
* Carbon metabolism (map01200)

Enzymes
* formamidase (EC 3.5.1.49)

Orthologs
* formamidase (fmdA, K01455): Arabidopsis AT4G37550, AT4G37560
* formamidase (amiF, K28761)

Cross-references
* RHEA: 21951
